Relations of Homo sapiens SPMAP1 in Comparative Toxicogenomics Database, through Pathway Commons

SPMAP1 is affected by Aflatoxin B2 alpha [PMID 30157460]; Lactic Acid [PMID 30851411]; aflatoxin B1 [PMID 30157460]; benzo[a]pyrene [PMID 27901495]; bisphenol A [PMID 31601247]; methylisothiazolinone [PMID 31629900]; valproic acid [PMID 29154799].